# MntR regulon

Organism: Beutenbergia cavernae DSM 12333
Source: RegPrecise 3
Regulator type: Transcription factor
Regulation mode: repressor
Size: 4 genes in 1 operons
Method: comparative genomics reconstruction; positions are relative to the first gene's start codon

Regulated operons:
Operon mtsA-mtsB-mtsC-mntR
  Site: GTTCGGTGGCCCAAAC at 2 (score 4)
  mtsA (Bcav_1388): Manganese ABC transporter, substrate-binding protein
  mtsB (Bcav_1389): Manganese ABC transporter, ATP-binding protein
  mtsC (Bcav_1390): Manganese ABC transporter, permease protein
  mntR (Bcav_1391): Mn-dependent transcriptional regulator MntR

Biological process: Manganese homeostasis
Effector: Manganese ion, (Mn2+)
Regulator family: DtxR
Regulator locus tag: Bcav_1391
Regulog: MntR - Micrococcineae
